ADHD gene-networks constructed with PASCAL associated genes and its FunCoup interactors
Gene-based analysis of ADHD using PASCAL: a biological insight into the novel associated genes. Aitana Alonso-Gonzalez, et al. BMC Med Genomics. 2019;12:143. PMC6813133, F3

ADHD gene-networks constructed with PASCAL associated genes and its FunCoup interactors. Main query and interactor partners which form each network are represented. as blue circles. Query genes are also circled by black lines. Node sizes scale to emphasize gene importance in the whole network while participating nodes for each KEGG pathway are marked in black: a cell cycle; b oocyte meiosis; c progesterone-mediated oocyte maturation; d Ubiquitin mediated proteolysis

Candidate Homo sapiens genes, from OCR of the figure and alias matching: AURKA, MED4, TCP1, ANAPC2, CCNB2, GMNN
